MSMO1: pathway-derived functional interactions
Reactome functional interaction network. Organism: Homo sapiens.

- MSMO1 is acted on by [expression control] SREBF1, SREBF2.